MNXR201560: reaction in the MetaNetX namespace

Reaction: 2 Na(+) (MNXM27) [side 1] + L-pipecolate (MNXM684) [side 1] + chloride (MNXM735978) [side 1] = 2 Na(+) (MNXM27) [side 2] + L-pipecolate (MNXM684) [side 2] + chloride (MNXM735978) [side 2]
Mass and charge balanced. Transport between compartments.

The same reaction in each source database:
- Rhea 71267: L-pipecolate(out) + chloride(out) + 2 Na(+)(out) = L-pipecolate(in) + chloride(in) + 2 Na(+)(in)
